Iodine-125 Seeds Inhibit Carcinogenesis of Hepatocellular Carcinoma Cells by Suppressing Epithelial-Mesenchymal Transition via TGFB1/Smad Signaling
Iodine-125 Seeds Inhibit Carcinogenesis of Hepatocellular Carcinoma Cells by Suppressing Epithelial-Mesenchymal Transition via TGF-β1/Smad Signaling. Chongshuang Yang, et al. Dis Markers. 2022;2022:9230647. PMC9107354, F7

Graphical abstract: TGF-β signaling mediates EMT. (a) TGF-β is an important player in the activation of EMT, which is characterized by downregulation of epithelial markers and upregulation of mesenchymal markers. TGF-β via either Smad or non-Smad signaling can promote EMT. The polyhedral fibroblasts were replaced by typical cobblestone like epithelioid cells when EMT takes place. The certain radiation of gamma-ray dose from I-125 seed increased production of reactive oxygen species (ROS) in almost tested cells, which shows downregulation of TGF-β1, Smad2, Snail, N-cadherin, and vimentin in our tested cells by RT-PCR and WB assay. Inhibition of the TGF-β1/Smad signaling pathway causes the inhibition of invasion and metastasis. The diagram has been partly adapted from the concepts of ref. , .

Candidate Homo sapiens genes, from OCR of the figure and alias matching: SMAD1, SMAD4, SMAD5, SMAD6, SMAD7, SMAD9, SMAD2, SMAD3, TGFB1, TGFB2, TGFB3, ITK, SLC22A3, APP, AAAS, AAA1, SNAI1, CDH2, CDH1, FZR1
